RPS10 (ribosomal protein S10)
Signalling relations curated in SPIKE. Organism: Homo sapiens.

Member of: 40S ribosomal complex (complex); Ribosomal proteins (family)
Interacts with: KAT7 (IP) [PMID 16169070]; H2AX (IP) [PMID 20000738]; TRAF6 (Y2H) [PMID 17145710]; FBLN2 (IP) [PMID 16713569]; HIP1 (IP) [PMID 16169070]; PFN2 (IP) [PMID 16169070]; PINX1 (IP) [PMID 17353931]; VHL (Y2H) [PMID 17145710]; ACTB (Y2H) [PMID 17145710]; NFKB2 (Y2H) [PMID 14743216, 17145710]; C1QBP (IP) [PMID 16713569]; MAP3K14 (Y2H) [PMID 14743216, 17145710]; IKBKG (Y2H) [PMID 14743216, 17145710]; EIF1B (Y2H) [PMID 17145710]; HAP1 (IP) [PMID 16169070, 16713569]; RELB (Y2H) [PMID 14743216, 17145710]